Phosphatidylethanolamine biosynthesis in Escherichia coli (strain SMS-3-5 / SECEC)

Class: Phospholipid metabolism

Sub-pathway: phosphatidylethanolamine from CDP-diacylglycerol
Step 2 of 2: Phosphatidylserine decarboxylase proenzyme, gene psd (EcSMS35_4631), UniProt B1LQI3, EC 4.1.1.65
  a 1,2-diacyl-sn-glycero-3-phospho-L-serine + H(+) = a 1,2-diacyl-sn-glycero-3-phosphoethanolamine + CO2 [RHEA:20828]
  Cofactors: pyruvate
  Location: Cell membrane; Peripheral membrane protein
  Evidence for the pathway: by sequence model
